Lipoprotein biosynthesis (diacylglyceryl transfer) in Bacillus velezensis (strain DSM 23117 / BGSC 10A6 / LMG 26770 / FZB42) (Bacillus amyloliquefaciens subsp. plantarum)

Class: Protein modification

Member: Phosphatidylglycerol--prolipoprotein diacylglyceryl transferase, gene lgt (RBAM_032180), UniProt A7Z972, EC 2.5.1.145
  L-cysteinyl-[prolipoprotein] + a 1,2-diacyl-sn-glycero-3-phospho-(1'-sn-glycerol) = an S-1,2-diacyl-sn-glyceryl-L-cysteinyl-[prolipoprotein] + sn-glycerol 1-phosphate + H(+) [RHEA:56712]
  Location: Cell membrane; Multi-pass membrane protein
  Function: Catalyzes the transfer of the diacylglyceryl group from phosphatidylglycerol to the sulfhydryl group of the N-terminal cysteine of a prolipoprotein, the first step in the formation of mature lipoproteins.
  Evidence for the pathway: by sequence model
